Pathway figure: Pyridoxine‐dependent seizures in Dutch patients: diagnosis by elevated urinary alpha‐aminoadipic semialdehyde levels
Paper: Pyridoxine‐dependent seizures in Dutch patients: diagnosis by elevated urinary alpha‐aminoadipic semialdehyde levels. Levinus A Bok, et al. Arch Dis Child. 2007 Aug;92(8):687-689. PMC2083882, F1

Caption: Metabolic pathway of L‐lysine.
